Pathway figure: Signaling pathways in hair follicle stem cells
Paper: Regulation of signaling pathways in hair follicle stem cells. Xiaoxiang Wang, et al. Burns Trauma. 2022;10:tkac022. PMC9250793, F4
Automatic matches of the figure's words to Homo sapiens gene names (unchecked): SUFU, GLI2, GLI3, SMO

Caption: Mechanism of hedgehog (HH) signaling pathway. When there is no HH, patched (PTCH) will inhibit the activity of smoothened (Smo), leading to the termination of transcription of downstream target gene. When SHH is present, PTCH binds to SHH, releasing Smo and allowing the glioma (Gli) protein and protein kinase A (PKA) to form a macromolecular complex, such that the full-length Gli protein enters the nucleus to initiate transcription of downstream target genes
